MNXR132291: non-specific serine/threonine protein kinase

Reaction: Arg-Pro-Arg-Ala-Ser-Ser-Phe + ATP = Arg-Pro-Arg-Ala-Ser-Ser-phosphate-Phe + ADP
Not balanced or not checked.
Compounds:
- Arg-Pro-Arg-Ala-Ser-Ser-Phe (MNXM167093; sabiorkM:29294)
- ATP (MNXM3; chebi:30616), C10H12N5O13P3, charge -4, SMILES NC1=NC=NC2=C1N=CN2[C@@H]1O[C@H](COP(=O)([O-])OP(=O)([O-])OP(=O)([O-])[O-])[C@@H](O)[C@H]1O
- Arg-Pro-Arg-Ala-Ser-Ser-phosphate-Phe (MNXM167094; sabiorkM:29293)
- ADP (MNXM40333; chebi:456216), C10H12N5O10P2, charge -3, SMILES NC1=NC=NC2=C1N=CN2[C@@H]1O[C@H](COP(=O)([O-])OP(=O)([O-])[O-])[C@@H](O)[C@H]1O
EC numbers: 2.7.11.1 (non-specific serine/threonine protein kinase)

The same reaction in each source database:
- SABIO-RK 13740: ATP + Arg-Pro-Arg-Ala-Ser-Ser-Phe = ADP + Arg-Pro-Arg-Ala-Ser-Ser-phosphate-Phe
